GDP-mannose 4,6-dehydratase (GDP-mannose 4,6 dehydratase, GMDS, UniProt O60547)

Organism: Homo sapiens
EC: 4.2.1.47

Function
Catalyzes the conversion of GDP-D-mannose to GDP-4-dehydro-6-deoxy-D-mannose.

Reactions catalysed
Guanosine diphosphate mannose => Water + GDP-4-Dehydro-6-deoxy-D-mannose